L-arginine biosynthesis in Solibacter usitatus (strain Ellin6076)

Class: Amino-acid biosynthesis

Regulator: Arginine repressor, gene argR (Acid_2503), UniProt Q024T4
  Location: Cytoplasm
  Function: Regulates arginine biosynthesis genes.

Sub-pathway: L-arginine from L-ornithine and carbamoyl phosphate
Step 2 of 3: Argininosuccinate synthase, gene argG (Acid_4448), UniProt Q01Y56, EC 6.3.4.5
  L-citrulline + L-aspartate + ATP = 2-(N(omega)-L-arginino)succinate + AMP + diphosphate + H(+) [RHEA:10932]
  Location: Cytoplasm
  Evidence for the pathway: by sequence model
Step 3 of 3: Argininosuccinate lyase, gene argH (Acid_2504), UniProt Q024T3, EC 4.3.2.1
  2-(N(omega)-L-arginino)succinate = fumarate + L-arginine [RHEA:24020]
  Location: Cytoplasm
  Evidence for the pathway: by sequence model

Sub-pathway: N(2)-acetyl-L-ornithine from L-glutamate
Step 2 of 4: Acetylglutamate kinase, gene argB (Acid_0724), UniProt Q02B43, EC 2.7.2.8
  N-acetyl-L-glutamate + ATP = N-acetyl-L-glutamyl 5-phosphate + ADP [RHEA:14629]
  Location: Cytoplasm
  Evidence for the pathway: by sequence model
